superpathway of isoleucine and valine biosynthesis

Organism: Arabidopsis thaliana
Source: AraCyc PMN 17

Reactions in order:
[L-valine biosynthesis]
1. H+ + 2 pyruvate => (S)-2-acetolactate + CO2 (EC 2.2.1.6; ACETOLACTSYN-RXN)
   enzyme: acetolactate synthase, encoded by AT3G48560; inhibited by L-isoleucine, L-leucine, L-valine; evidence: PMID 7767237, 16594052. Note: Acetolactate synthase is the first common enzyme in the biosynthetic pathways of branched-chain amino acids leucine, isoleucine and valine. It is feedback inhibited by the end products leucine, isoleucine and valine. The enzyme is also the target of three classes of herbicides. Point mutations of the enzyme have been isolated and the plants were shown to be herbicide resistant. The sequence of the enzyme is highly conserved in bacteria, yeast and higher plants. The Arabidopsis protein sequence has a chloroplast transit peptide.
2. (S)-2-acetolactate + NADPH + H+ => (2R)-2,3-dihydroxy-3-methylbutanoate + NADP+ (EC 1.1.1.86; ACETOLACTREDUCTOISOM-RXN)
   enzyme: ketol-acid reductoisomerase (NADP(+)), encoded by AT3G58610
3. (2R)-2,3-dihydroxy-3-methylbutanoate => 3-methyl-2-oxobutanoate + H2O (EC 4.2.1.9; DIHYDROXYISOVALDEHYDRAT-RXN)
   enzyme: dihydroxyacid dehydrogenase, encoded by AT3G23940
4. L-glutamate + 3-methyl-2-oxobutanoate <=> L-valine + 2-oxoglutarate (EC 2.6.1.42; BRANCHED-CHAINAMINOTRANSFERVAL-RXN)
   enzyme: branched-chain amino acid aminotransferase, encoded by Atbcat-1 (AT1G10060); located in mitochondrion; evidence: PMID 15821880, 12068099. Note: Atbcat-1 (AT1G10060) encodes a mitochondrial branched-chain amino acid aminotransferase. It can complement the yeast leu/iso-leu/val auxotrophy mutant. The location of the enzyme in mitochondria suggested its role in branched-chain amino acid degradation[PMID 12068099]. In-vitro assay of purified recombinant Atbcat-1 indicated the enzyme is capable degrade all three branched-chain amino acids. It has highest substrate affinity towards isoleucine, followed by leucine then valine[PMID 15821880].
   enzyme: branched-chain-amino-acid transaminase, encoded by Atbact-5 (AT5G65780); located in chloroplast; evidence: PMID 12068099. Note: Atbcat-2 (AT1G10070), Atbcat-3 (AT3G49680) and Atbcat-5 (AT5G65780) each encodes a chloroplast branched-chain amino acid aminotransferase. They can complement the yeast leu/iso-leu/val auxotrophy mutant. The location of the enzymes in chloroplast suggested their roles in branched-chain amino acid biosynthesis.
   enzyme: branched-chain amino acid aminotransferase, encoded by Atbcat-2 (AT1G10070); located in chloroplast; evidence: PMID 12068099. Note: Atbcat-2 (AT1G10070), Atbcat-3 (AT3G49680) and Atbcat-5 (AT5G65780) each encodes a chloroplast branched-chain amino acid aminotransferase. They can complement the yeast leu/iso-leu/val auxotrophy mutant. The location of the enzymes in chloroplast suggested their roles in branched-chain amino acid biosynthesis.
   enzyme: branched-chain amino acid aminotransferase, encoded by Atbcat-3 (AT3G49680); located in chloroplast; evidence: PMID 18162591, 12068099. Note: Atbcat-2 (AT1G10070), Atbcat-3 (AT3G49680) and Atbcat-5 (AT5G65780) each encodes a chloroplast branched-chain amino acid aminotransferase. They can complement the yeast leu/iso-leu/val auxotrophy mutant. The location of the enzymes in chloroplast suggested their roles in branched-chain amino acid biosynthesis.
[L-isoleucine biosynthesis I (from threonine)]
5. L-threonine => (Z)-2-aminobutenoate + H2O (RXN-15122)
   no enzyme is linked to this step in the database
6. (Z)-2-aminobutenoate => 2-iminobutanoate (RXN-15121; spontaneous)
7. 2-iminobutanoate + H2O => 2-oxobutanoate + ammonium (EC 3.5.99.10; RXN-15123; spontaneous)
   follows step 5
8. H+ + pyruvate + 2-oxobutanoate => (S)-2-aceto-2-hydroxybutanoate + CO2 (EC 2.2.1.6; ACETOOHBUTSYN-RXN)
   enzyme: acetolactate synthase, encoded by AT3G48560; evidence: PMID 7767237, 16594052. Note: Acetolactate synthase is the first common enzyme in the biosynthetic pathways of branched-chain amino acids leucine, isoleucine and valine. It is feedback inhibited by the end products leucine, isoleucine and valine. The enzyme is also the target of three classes of herbicides. Point mutations of the enzyme have been isolated and the plants were shown to be herbicide resistant. The sequence of the enzyme is highly conserved in bacteria, yeast and higher plants. The Arabidopsis protein sequence has a chloroplast transit peptide.
   follows step 5
9. H+ + (S)-2-aceto-2-hydroxybutanoate + NADPH => (R)-2,3-dihydroxy-3-methylpentanoate + NADP+ (EC 1.1.1.86; ACETOOHBUTREDUCTOISOM-RXN)
   no enzyme is linked to this step in the database
10. (R)-2,3-dihydroxy-3-methylpentanoate => (3S)-3-methyl-2-oxopentanoate + H2O (EC 4.2.1.9; DIHYDROXYMETVALDEHYDRAT-RXN)
   enzyme: dihydroxyacid dehydratase, encoded by AT3G23940
11. L-glutamate + (3S)-3-methyl-2-oxopentanoate <=> L-isoleucine + 2-oxoglutarate (EC 2.6.1.42; BRANCHED-CHAINAMINOTRANSFERILEU-RXN)
   enzyme: branched-chain amino acid aminotransferase, encoded by Atbcat-1 (AT1G10060); located in mitochondrion; evidence: PMID 15821880, 12068099. Note: Atbcat-1 (AT1G10060) encodes a mitochondrial branched-chain amino acid aminotransferase. It can complement the yeast leu/iso-leu/val auxotrophy mutant. The location of the enzyme in mitochondria suggested its role in branched-chain amino acid degradation[PMID 12068099]. In-vitro assay of purified recombinant Atbcat-1 indicated the enzyme is capable degrade all three branched-chain amino acids. It has highest substrate affinity towards isoleucine, followed by leucine then valine[PMID 15821880].
   enzyme: branched-chain-amino-acid transaminase, encoded by Atbact-5 (AT5G65780); located in chloroplast; evidence: PMID 12068099. Note: Atbcat-2 (AT1G10070), Atbcat-3 (AT3G49680) and Atbcat-5 (AT5G65780) each encodes a chloroplast branched-chain amino acid aminotransferase. They can complement the yeast leu/iso-leu/val auxotrophy mutant. The location of the enzymes in chloroplast suggested their roles in branched-chain amino acid biosynthesis.
   enzyme: branched-chain amino acid aminotransferase, encoded by Atbcat-2 (AT1G10070); located in chloroplast; evidence: PMID 12068099. Note: Atbcat-2 (AT1G10070), Atbcat-3 (AT3G49680) and Atbcat-5 (AT5G65780) each encodes a chloroplast branched-chain amino acid aminotransferase. They can complement the yeast leu/iso-leu/val auxotrophy mutant. The location of the enzymes in chloroplast suggested their roles in branched-chain amino acid biosynthesis.
   enzyme: branched-chain amino acid aminotransferase, encoded by Atbcat-3 (AT3G49680); located in chloroplast; evidence: PMID 18162591, 12068099. Note: Atbcat-2 (AT1G10070), Atbcat-3 (AT3G49680) and Atbcat-5 (AT5G65780) each encodes a chloroplast branched-chain amino acid aminotransferase. They can complement the yeast leu/iso-leu/val auxotrophy mutant. The location of the enzymes in chloroplast suggested their roles in branched-chain amino acid biosynthesis.

Genes (12): CSR1, AT3G58610, AT3G23940, BCAT-1, ATBCAT-5, BCAT-2, BCAT3, OMR1, AT5G27410, AT3G05190, AT2G31810, VAT1

Identifier: ILE-VAL-PWY
Pathway class: Amino acid families
Sub-pathways: L-valine biosynthesis; L-isoleucine biosynthesis I (from threonine)
